2,4-dihydroxy-6-[(8Z)-pentadec-8-en-1-yl]benzoate (cpd29075) in ModelSEED biochemistry

formula C22H34O4, charge 0, mass 362.508

Synonyms: 2,4-dihydroxy-6-[(8Z)-pentadec-8-en-1-yl]benzoic acid

Formed in:
- 3 H+ + 3 Malonyl-CoA + 16:1-delta9-CoA <=> 4 CoA + 3 CO2 + 2,4-dihydroxy-6-[(8Z)-pentadec-8-en-1-yl]benzoate (rxn28844)
Consumed in:
- 2,4-dihydroxy-6-[(8Z)-pentadec-8-en-1-yl]benzoate <=> Ginkgoic acid (rxn28845)